# TSC10, 3-dehydrosphinganine reductase (Saccharomyces cerevisiae S288c)

Lipid-related gene in the LIPID MAPS Proteome Database (LMP006855). Gene ID 852568. UniProt P38342.

Synonyms: -
Alternate names: 3-dehydrosphinganine reductase
EC Number: 1.1.1.102
Catalytic Activity: Sphinganine + NADP(+) = 3-dehydrosphinganine + NADPH.
Function: Catalyzes the reduction of 3-ketodihydrosphingosine (KDS) to dihydrosphingosine (DHS). {ECO:0000269 PubMed:9804843}.
Pathway: Lipid metabolism; sphingolipid metabolism.
Similarity: Belongs to the short-chain dehydrogenases/reductases (SDR) family. {ECO:0000305}.
Subcellular Location: Endoplasmic reticulum membrane {ECO:0000305}; Single-pass membrane protein {ECO:0000305}.
KEGG pathways: Sphingolipid metabolism
BioCyc pathways: sphingolipid biosynthesis
Reactome pathways: Sphingolipid de novo biosynthesis
GO function: 3-dehydrosphinganine reductase activity (IDA)
GO process: 3-keto-sphinganine metabolic process (IDA); sphingolipid biosynthetic process (IDA)
GO component: endoplasmic reticulum (IEA); integral component of membrane (IEA); lipid particle (IDA)
Domains: Glucose/ribitol dehydrogenase; NAD(P)-binding domain; Short-chain dehydrogenase/reductase SDR